ModelSEED model template for archaea, version 6. Each reaction is followed by the functional roles that bring it into a model.

2 NAD + CoA + Mevalonic acid <=> 2 NADH + 2 H+ + HMG-CoA (rxn01500; conditional)
  requires: hydroxymethylglutaryl-CoA reductase (EC 1.1.1.88)
2 NADPH + 2 H+ + HMG-CoA => 2 NADP + CoA + Mevalonic acid (rxn01501; conditional)
  requires: 3-hydroxy-3-methylglutaryl-coenzyme A reductase (EC 1.1.1.34) OR hydroxymethylglutaryl-CoA reductase (NADPH) (EC 1.1.1.34) OR Hydroxymethylglutaryl-CoA reductase (EC 1.1.1.34)
ATP + Mevalonic acid => ADP + H+ + 5-phosphomevalonate (rxn01607; conditional)
  requires: Mevalonate kinase (EC 2.7.1.36)
ATP + H+ + 5-phosphomevalonate => ADP + 5-diphosphomevalonate (rxn02322; conditional)
  requires: Phosphomevalonate kinase (EC 2.7.4.2)
ATP + 5-diphosphomevalonate => ADP + Phosphate + CO2 + Isopentenyldiphosphate (rxn00829; conditional)
  requires: Diphosphomevalonate decarboxylase (EC 4.1.1.33)
Isopentenyldiphosphate <=> DMAPP (rxn00830; conditional)
  requires: Isopentenyl-diphosphate delta-isomerase (EC 5.3.3.2) OR Isopentenyl-diphosphate delta-isomerase, FMN-dependent (EC 5.3.3.2)
Isopentenyldiphosphate + DMAPP => PPi + H+ + Geranyldiphosphate (rxn01213; conditional)
  requires: Dimethylallyltransferase (EC 2.5.1.1)
Isopentenyldiphosphate + Geranyldiphosphate => PPi + H+ + Farnesyldiphosphate (rxn01466; conditional)
  requires: (2E,6E)-farnesyl diphosphate synthase (EC 2.5.1.10)
Isopentenyldiphosphate + Farnesyldiphosphate => PPi + H+ + Geranylgeranyl diphosphate (rxn01486; conditional)
  requires: Geranylgeranyl diphosphate synthase (EC 2.5.1.29)
3 NADPH + 3 H+ + Geranylgeranyl diphosphate <=> 3 NADP + Phytyl diphosphate (rxn01487; conditional)
  requires: geranylgeranyl diphosphate reductase (EC 1.3.1.83)
CTP + 2-C-methyl-D-erythritol4-phosphate => PPi + 4--cytidine5-diphospho-2-C-methyl-D-erythritol (rxn03907; conditional)
  requires: 2-C-methyl-D-erythritol 4-phosphate cytidylyltransferase (EC 2.7.7.60)
ATP + 4--cytidine5-diphospho-2-C-methyl-D-erythritol => ADP + H+ + 2-phospho-4--cytidine5-diphospho-2-C-methyl-D-erythritol (rxn03908; conditional)
  requires: 4-diphosphocytidyl-2-C-methyl-D-erythritol kinase (EC 2.7.1.148)
Pyruvate + H+ + Glyceraldehyde3-phosphate => CO2 + 1-deoxy-D-xylulose5-phosphate (rxn03909; conditional)
  requires: 1-deoxy-D-xylulose 5-phosphate synthase (EC 2.2.1.7)
NADP + 2-C-methyl-D-erythritol4-phosphate <=> NADPH + H+ + 1-deoxy-D-xylulose5-phosphate (rxn03958; conditional)
  requires: 1-deoxy-D-xylulose 5-phosphate reductoisomerase (EC 1.1.1.267)
2-phospho-4--cytidine5-diphospho-2-C-methyl-D-erythritol <=> CMP + 2-C-methyl-D-erythritol2-4-cyclodiphosphate (rxn03910; conditional)
  requires: 2-C-methyl-D-erythritol 2,4-cyclodiphosphate synthase (EC 4.6.1.12)
S-Adenosyl-L-methionine + Protein C-terminal S-farnesyl-L-cysteine <=> S-Adenosyl-homocysteine + Protein C-terminal S-farnesyl-L-cysteine methyl ester (rxn06710; conditional)
2 H+ + 2-C-methyl-D-erythritol2-4-cyclodiphosphate + 2 Reducedferredoxin => H2O + 1-Hydroxy-2-methyl-2-butenyl 4-diphosphate + 2 Oxidizedferredoxin (rxn14070; conditional)
  requires: (E)-4-hydroxy-3-methylbut-2-enyl-diphosphate synthase (ferredoxin) (EC 1.17.7.1)
NADPH + H+ + 1-Hydroxy-2-methyl-2-butenyl 4-diphosphate => H2O + NADP + Isopentenyldiphosphate (rxn04113; conditional)
  requires: 4-hydroxy-3-methylbut-2-enyl diphosphate reductase (EC 1.17.1.2) OR 4-hydroxy-3-methylbut-2-enyl diphosphate reductase (EC 1.17.7.4)
7 Isopentenyldiphosphate + trans,trans,cis-Geranylgeranyl diphosphate => 7 PPi + 7 H+ + Bactoprenyl diphosphate (rxn04308; conditional)
NADPH + H+ + 1-Hydroxy-2-methyl-2-butenyl 4-diphosphate => H2O + NADP + DMAPP (rxn04996; conditional)
  requires: 4-hydroxy-3-methylbut-2-enyl diphosphate reductase (EC 1.17.1.2)
DMAPP => PPi + H+ + Isoprene (rxn11733; conditional)
NADH + H+ + 1-Hydroxy-2-methyl-2-butenyl 4-diphosphate => H2O + NAD + DMAPP (rxn08352; conditional)
  requires: 4-hydroxy-3-methylbut-2-enyl diphosphate reductase (EC 1.17.1.2) OR 4-hydroxy-3-methylbut-2-enyl diphosphate reductase (EC 1.17.7.4)
NADH + H+ + 1-Hydroxy-2-methyl-2-butenyl 4-diphosphate => H2O + NAD + Isopentenyldiphosphate (rxn08756; conditional)
  requires: 4-hydroxy-3-methylbut-2-enyl diphosphate reductase (EC 1.17.1.2)
5 Isopentenyldiphosphate + Farnesyldiphosphate => 5 PPi + 5 H+ + Farnesylfarnesylgeraniol (rxn09037; conditional)
  requires: Octaprenyl diphosphate synthase (EC 2.5.1.90)
8 Isopentenyldiphosphate + Farnesyldiphosphate => 8 PPi + 8 H+ + Bactoprenyl diphosphate (rxn09345; conditional)
7 Isopentenyldiphosphate + Farnesyldiphosphate => 7 PPi + 7 H+ + all trans Decaprenyl diphosphate (rxn10785; conditional)
3 Isopentenyldiphosphate + Farnesyldiphosphate => 3 PPi + 3 H+ + all-trans-Hexaprenyl diphosphate (rxn13477; conditional)
H2O + Farnesyldiphosphate => PPi + H+ + 2-trans,6-trans-Farnesol (rxn14080; conditional)
Isopentenyldiphosphate + Geranyldiphosphate => PPi + H+ + (2Z,6E)-Farnesyl diphosphate (rxn14126; conditional)
  requires: (2E,6Z)-farnesyl diphosphate synthase (EC 2.5.1.68)
7 Isopentenyldiphosphate + (2Z,6E)-Farnesyl diphosphate => 7 PPi + 7 H+ + (2Z,6Z,10Z,14Z,18Z,22Z,26Z,30Z,34E)-Decaprenyl diphosphate (rxn16106; conditional)
  requires: trans,polycis-decaprenyl diphosphate synthase (EC 2.5.1.86)
2 Isopentenyldiphosphate + Geranylgeranyl diphosphate => 2 PPi + 2 H+ + all-trans-Hexaprenyl diphosphate (rxn16107; conditional)
  requires: Hexaprenyl diphosphate synthase (EC 2.5.1.33)
4 Isopentenyldiphosphate + Farnesyldiphosphate => 4 PPi + 4 H+ + all-trans-Heptaprenyl diphosphate (rxn16108; conditional)
  requires: Heptaprenyl diphosphate synthase component I (EC 2.5.1.30) AND Heptaprenyl diphosphate synthase component II (EC 2.5.1.30)
7 Isopentenyldiphosphate + Geranyldiphosphate => 7 PPi + 7 H+ + Solanesyl diphosphate (rxn16110; conditional)
  requires: Solanesyl diphosphate synthase (EC 2.5.1.11)
5 Isopentenyldiphosphate + Geranylgeranyl diphosphate => 5 PPi + 5 H+ + Solanesyl diphosphate (rxn16111; conditional)
  requires: Nonaprenyl diphosphate synthase (geranylgeranyl-diphosphate specific) (EC 2.5.1.85)
7 Isopentenyldiphosphate + Geranylgeranyl diphosphate => 7 PPi + 7 H+ + tritrans,heptacis-Undecaprenyl diphosphate (rxn16578; conditional)
  requires: Undecaprenyl diphosphate synthase (geranylgeranyl diphosphate specific) (EC 2.5.1.89)
ATP + H+ + Isopentenyl phosphate <=> ADP + Isopentenyldiphosphate (rxn20839; conditional)
  requires: Isopentenyl phosphate kinase (EC 2.7.4.26)
ATP + 5-phosphomevalonate => ADP + Phosphate + CO2 + Isopentenyl phosphate (rxn40324; conditional)
  requires: Phosphomevalonate decarboxylase (EC 4.1.1.99)

Name of this pathway: Terpenoid backbone biosynthesis